LY 353381
Homo sapiens, Comparative Toxicogenomics Database, MeSH C115121

LY 353381 analog results in decreased activity of protein:
- ESR1, ESR2 (PMID 17654759)

LY 353381 binds to protein:
- ESR1, ESR2 (PMID 11731420)

LY 353381 results in decreased activity of protein:
- ESR1, ESR2 (PMID 17654759)

LY 353381 results in decreased expression of mRNA:
- PGR, TFF1 (PMID 15149724)

LY 353381 results in decreased expression of protein:
- CTSD (PMID 15149724)

LY 353381 results in increased stability of protein:
- ESR1 (PMID 19477949)

LY 353381 metabolite results in increased activity of protein:
- NQO1 (PMID 17876041)

LY 353381 results in increased expression of mRNA:
- SERPINA5 (PMID 15149724)

Interactions in context:
- CCND1 protein results in decreased susceptibility to LY 353381 (PMID 19477949)
- [LY 353381 co-treated with CCND1 protein] affects the folding of ESR1 protein (PMID 19477949)
- [LY 353381 co-treated with CCND1 protein] results in increased expression of ESR1 mRNA (PMID 19477949)
- [LY 353381 co-treated with CCND1 protein] results in increased stability of [ESR1 protein binds to NCOA1 protein] (PMID 19477949)

Effects on cell and tissue processes:
- Estradiol inhibits the reaction [LY 353381 results in decreased cellular metabolic process], in MCF-7 Cells (PMID 15149724)
- LY 353381 metabolite results in decreased cellular metabolic process, in MCF-7 Cells (PMID 15149724)
- [LY 353381 metabolite results in increased abundance of desmethylarzoxifene] which results in decreased cellular metabolic process, in MCF-7 Cells (PMID 15149724)
- LY 353381 results in decreased cellular metabolic process, in MCF-7 Cells (PMID 15149724)
